Aging of signal transduction pathways, and pathology
Aging of signal transduction pathways, and pathology. Morgan E. Carlson, et al. Exp Cell Res. ;314(9):1951-1961. PMC2572856, F1

The five major cell signaling pathways are illustrated and described in the text. Interactions within the same pathway are shown as black arrows and blue bars: (→, positive) (, negative) Points of pathway crosstalk and convergence are highlighted with dashed arrows in black and dashed bars in blue: (, positive interaction) (, negative interaction) Question marks (?) indicate unknown beginnings or endpoints, in the crosstalk targets. For visual clarity, wavy lines are used to indicate pathway intersection (∿). Critical defects in these pathways, attributable to both age-related diseases/degenerative disorders and to aging itself, are depicted as green, red, and yellow contours/bars/arrows in order to denote upregulation/activation. (, , ) downregulation/inactivation, (, , ) or both scenarios (, , ). Some key points on the aging of signaling networks are exemplified as follows:(a) presenilin mutations (of Notch-associated γ-secretase complex) in neural stem cells implicated in neurodegenerative disorders, such as Alzheimer’s disease y[].(b) attenuated β-catenin signaling is implicated in Alzheimer’s disease [].(c) TGFβ/Notch balance associated with skeletal muscle repair deficiency, due to elevated levels of P-SMAD present on CDK inhibitor promoter regions [].(d) Altered MAPK signaling in mouse liver [], rat aorta [], human skeletal muscle [], mouse bone marrow stromal cells (BMSCs)/osteoblasts [], human T cells [] and rat basal forebrain [].(e) aberrant Akt phosphorylation levels in rat aorta under uniaxial stretch [], mouse BMSCs/osteoblasts under IGF-I treatment [], rat enterocytes [], and rat kidney [].(f) exogenous Shh administration promoted revascularization and improved wound repair in mouse myocardial ischemia [] and mouse diabetic ulcer models [], respectively, and also protected dopaminergic neurons in a rat model of Parkinson’s Disease (PD) [,]; reduced Shh levels in grey and white matter of Multiple Sclerosis patients [].Notably, it is likely that many of these identified signaling aberrations deleteriously affect numerous targets. Deciphering these interactions, as well as uncovering other modes of pathway integration, will play a prominent role in the future development of targeted signaling manipulation for therapeutic purposes. This schematic diagram is by no means exhaustive. Many pathway crosstalk points were omitted for visual clarity, and due to manuscript length restrictions.Abbreviations: NICD, notch intracellular domain; Su(H), suppressor of hairless; CBF1, Candida glabrata centromere binding factor 1; RBP-J, recombination signal sequence binding protein for Jκ genes; Sno, strawberry notch; HES, hairy/enhancer of split; Ac-Sc, achaete-scute; Gro/TLE, groucho/ transducin-like enhancer of split; FZD, frizzled; Dsh, disheveled; APC, adenomatous polyposis coli; GSK, glycogen synthase kinase; β-CAT, beta-catenin; TCF/LEF, T-cell factor/lymphoid enhancer-binding protein; sFRP, secreted frizzled-related protein; RTK, receptor tyrosine kinase; FGF, fibroblast growth factor; MEK, MAPK or ERK kinase; ERK, extracellular signal-regulated kinase; JNK, c-Jun amino-terminal kinases; PNT, pointed; MKP, MAPK Phosphatase; PI3K, phosphatidylinositol 3-kinase; AKT, protein kinase B; PDK, 3-phosphoinositide-dependent protein kinase; PTEN,; Shh, sonic hedgehog; Ptc, patched; Smo, smoothened; Fu, Fused serine threonine kinase; SuFu, suppressor of fused protein; Cos2, costal2; PKA, protein kinase A; CK1, casein kinase 1; Gli/Ci, Glioma-associated oncogene homologue/cubitus interruptus; IHOG/BOI, interference hedgehog/brother of IHOG; TGFβ, transforming growth factor beta; BMP, bone morphogenetic protein; ACT, activin type receptor; CDK, cyclin-dependent kinase; P, phosphate group.

Candidate Homo sapiens genes, from OCR of the figure and alias matching: NODAL, SMAD7, PTEN, APC, SMO
